Organism: Homo sapiens

Ligands in cell-cell communication lists:
1. GH1 (Somatotropin): listed by Qiao 2014
2. GPI (Glucose-6-phosphate isomerase): listed by Qiao 2014

Receptor: STRAP
Protein name: Serine-threonine kinase receptor-associated protein